Enzyme: ascopyrone tautomerase
EC 5.3.2.7
Class: Isomerases > Intramolecular oxidoreductases > Interconverting keto- and enol-groups
Systematic name: 1,5-anhydro-4-deoxy-D-glycero-hex-3-en-2-ulose Delta3-Delta1-isomerase
Also called: ascopyrone isomerase; ascopyrone intramolecular oxidoreductase; 1,5-anhydro-D-glycero-hex-3-en-2-ulose tautomerase; APM tautomerase; ascopyrone P tautomerase; APTM

## Reaction
- 1,5-anhydro-4-deoxy-D-glycero-hex-3-en-2-ulose = 1,5-anhydro-4-deoxy-D-glycero-hex-1-en-3-ulose

## Reactions in KEGG
- 1,5-Anhydro-4-deoxy-D-glycero-hex-3-en-2-ulose <=> 1,5-Anhydro-4-deoxy-D-glycero-hex-1-en-3-ulose (R09705)

## Substrates
- 1,5-anhydro-4-deoxy-D-glycero-hex-3-en-2-ulose

## Products
- 1,5-anhydro-4-deoxy-D-glycero-hex-1-en-3-ulose

## Comment
- This enzyme catalyses one of the steps in the anhydrofructose pathway, which leads to the degradation of glycogen and starch via 1,5-anhydro-D-fructose [1,2]. The other enzymes involved in this pathway are EC 4.2.1.110 (aldos-2-ulose dehydratase), EC 4.2.1.111 (1,5-anhydro-D-fructose dehydratase) and EC 4.2.2.13 [exo-(1->4)-alpha-D-glucan lyase]. Ascopyrone P is an anti-oxidant [2].

## History
- EC 5.3.2.7 created 2006 as EC 5.3.3.15, transferred 2012 to EC 5.3.2.7

## References
- Yu S et al. Enzymatic description of the anhydrofructose pathway of glycogen degradation; I. Identification and purification of anhydrofructose dehydratase, ascopyrone tautomerase and alpha-1,4-glucan lyase in the fungus Anthracobia melaloma. Biochim Biophys Acta 1672:120-9 (2004) PMID:15110094
- Yu S and Fiskesund R. The anhydrofructose pathway and its possible role in stress response and signaling. Biochim Biophys Acta 1760:1314-22 (2006) PMID:16822618
